Possible Homo sapiens genes, matched automatically to the figure's text: GCGR, GC, CD36

Caption: Proposed mechanisms of lipoprotein uptake and Fluocinolone acetonide effects on inflammation and lipid accumulation in THP-1 derived foam cells. Native low-density lipoprotein (LDL) is uptaken via LDL receptor or macropinocytosis, while oxidized LDL (OxLDL) is uptaken via CD36 and other scavenger receptors (SRs). After internalization in the endolysosomal compartment, the cholesteryl esters of native and modified LDL are hydrolysed to free cholesterol and fatty acids. Free cholesterol is then trafficked to the endoplasmic reticulum (ER), where it is reesterified by acetyl-coenzyme A acetyltransferase 1 (ACAT1) to form cholesteryl fatty acid esters. OxLDL, which signals via the scavenger receptor CD36 together with toll-like receptors TLR4 and TLR6 (CD36-TLR4-TLR6), activates nuclear factor kappa B (NF-κB) signalling pathway to produce proinflammatory cytokines. Fluocinolone acetonide, a glucocorticoid (GC), can easily diffuse through the cell membrane and bind to glucocorticoid receptors (GRs) in the cytoplasm. GC-GR complexes are rapidly translocated into cellular nuclei and physically interact with NF-κB in the nucleus to block its transcriptional activity. The GC-GR complexes also bind as homodimers to glucocorticoid response elements (GREs), specific DNA sequences in the promoter region of corticosteroid-responsive genes in the nucleus, which leads to a decreased transcription of MCP-1, MCP-3, and PDGF-AA. The reduced levels of these cytokines can help to diminish the lipid accumulation in foam cells. Modified from original artwork by Servier Medical Art (https://smart.servier.com/).
Paper: The Potential of Fluocinolone Acetonide to Mitigate Inflammation and Lipid Accumulation in 2D and 3D Foam Cell Cultures. Luong T. H. Nguyen, et al. Biomed Res Int. 2018;2018:3739251. PMC6282138, F6
Pathway figure: Proposed mechanisms of lipoprotein uptake and Fluocinolone acetonide effects on inflammation and lipid accumulation in THP-1 derived foam cells
